EC 2.6.1.65: N(6)-acetyl-beta-lysine transaminase

Reaction catalysed:
- 6-acetamido-3-aminohexanoate + 2-oxoglutarate = 6-acetamido-3-oxohexanoate + L-glutamate
Other names: N(6)-acetyl-beta-lysine aminotransferase
Class: Transferases (EC 2.-.-.-) > Transferring nitrogenous groups (EC 2.6.-.-) > Transaminases (EC 2.6.1.-)
Rhea reactions: 6-acetamido-3-aminohexanoate + 2-oxoglutarate = 6-acetamido-3-oxohexanoate + L-glutamate (RHEA:16889)
